Methyl Parathion
Danio rerio, Comparative Toxicogenomics Database, MeSH D008743

Methyl Parathion results in increased expression of protein:
- acbd5a, anxa2a, arg2, ethe1, hsp90b1, hspa9, krt18a.1, mcamb, metap1, sdha (PMID 22182705)
- hnrnpdl (PMID 20826231)
- ndufs1 (PMID 22767353)

Methyl Parathion results in increased expression of mRNA:
- acbd5a, anxa2a, arg2, hsp90b1, hspa9, sdha (PMID 22182705)
- krt8, mpi (PMID 22767353)
- nfe2l2a, sod1 (PMID 25286004)
- hnrnpdl (PMID 20826231)

Methyl Parathion results in decreased expression of protein:
- ckbb, dpysl3, gfap, tubb5 (PMID 20826231)
- aldocb, tcra-v54 (PMID 22767353)
- tuba2, zcchc7 (PMID 22182705)

Methyl Parathion results in decreased expression of mRNA:
- ckbb, dpysl3, gfap (PMID 20826231)
- gsta.1 (PMID 25286004)
- mcamb (PMID 22182705)
- tcra-v54 (PMID 22767353)

Interactions in context:
- [Methyl Parathion co-treated with Verapamil] results in increased expression of ABCC4 mRNA (PMID 25286004)
- [Methyl Parathion co-treated with Cadmium Chloride] results in increased expression of ALDH9A1A.1 protein (PMID 22767353)
- Methyl Parathion inhibits the reaction [[6-fluorotestosterone co-treated with Norgestrel] binds to and results in increased activity of AR protein] (PMID 33049310)
- [Methyl Parathion co-treated with Cadmium Chloride] results in increased expression of ATP5F1A mRNA (PMID 22767353)
- [Methyl Parathion co-treated with Cadmium Chloride] results in increased expression of ATP5F1A protein (PMID 22767353)
- Atropine inhibits the reaction [Methyl Parathion results in decreased expression of CKBB mRNA] (PMID 20826231)
- Atropine inhibits the reaction [Methyl Parathion results in decreased expression of DPYSL3 mRNA] (PMID 20826231)
- Atropine inhibits the reaction [Methyl Parathion results in decreased expression of DPYSL3 protein] (PMID 20826231)
- Methyl Parathion binds to and results in increased activity of ESR1 protein (PMID 33049310)
- Methyl Parathion binds to and results in increased activity of ESR2A protein (PMID 33049310)
- Methyl Parathion binds to and results in increased activity of ESR2B protein (PMID 33049310)
- [Methyl Parathion co-treated with Verapamil] results in increased expression of GCLC mRNA (PMID 25286004)
- Atropine inhibits the reaction [Methyl Parathion results in decreased expression of GFAP mRNA] (PMID 20826231)
- Atropine inhibits the reaction [Methyl Parathion results in increased expression of HNRNPDL mRNA] (PMID 20826231)
- [Methyl Parathion co-treated with Cadmium Chloride] results in increased expression of KRT8 mRNA (PMID 22767353)
- [Methyl Parathion co-treated with Cadmium Chloride] results in increased expression of KRT8 protein (PMID 22767353)
- [Methyl Parathion co-treated with Cadmium Chloride] results in increased expression of MPI mRNA (PMID 22767353)
- [Methyl Parathion co-treated with Cadmium Chloride] results in increased expression of MPI protein (PMID 22767353)
- [Methyl Parathion co-treated with Cadmium Chloride] results in increased expression of NDRG3 protein (PMID 22767353)
- [Methyl Parathion co-treated with Cadmium Chloride] results in increased expression of NDRG3A mRNA (PMID 22767353)
- [Methyl Parathion co-treated with Verapamil] results in increased expression of NFE2L2A mRNA (PMID 25286004)
- [Methyl Parathion co-treated with Cadmium Chloride] results in increased expression of SLMAPB protein (PMID 22767353)
- [Methyl Parathion co-treated with Verapamil] results in increased expression of SOD1 mRNA (PMID 25286004)
- [Methyl Parathion co-treated with Cadmium Chloride] results in decreased expression of TCRA-V54 mRNA (PMID 22767353)
- [Methyl Parathion co-treated with Cadmium Chloride] results in decreased expression of TCRA-V54 protein (PMID 22767353)
- Atropine inhibits the reaction [Methyl Parathion results in decreased expression of TUBB5 protein] (PMID 20826231)
- [Methyl Parathion co-treated with Cadmium Chloride] results in increased expression of UQCRFS1 mRNA (PMID 22767353)

Effects on cell and tissue processes:
- Methyl Parathion results in decreased cell population proliferation, in Liver, Hepatocytes, Cell Line (PMID 25286004)
- Verapamil promotes the reaction [Methyl Parathion results in decreased cell population proliferation], in Liver, Hepatocytes, Cell Line (PMID 25286004)
